heme b biosynthesis II (anaerobic)

4 reactions in ModelSEED biochemistry, ordered through shared intermediates.

1. Uroporphyrinogen-III carboxy-lyase (rxn02288): 4 H+ + UroporphyrinogenIII => 4 CO2 + CoproporphyrinogenIII. EC 4.1.1.37
2. coproporphyrinogen-III:S-adenosyl-L-methionine oxidoreductase(decarboxylating) (rxn04704): 2 S-Adenosyl-L-methionine + CoproporphyrinogenIII <=> 2 CO2 + 2 L-Methionine + ProtoporphyrinogenIX + 2 5'-Deoxyadenosine. EC 1.3.98.3, 1.3.99.22
3. protoporphyrinogen IX:menaquinone oxidoreductase (rxn26364): ProtoporphyrinogenIX + 3 Menaquinones <=> Protoporphyrin + 3 Menaquinols. EC 1.3.5.3
4. protoheme ferro-lyase (protoporphyrin-forming) (rxn00224): Protoporphyrin + Fe+2 <=> Heme + 2 H+. EC 4.99.1.1

Classes: Heme b Biosynthesis; Heme Biosynthesis; Porphyrin Compound Biosynthesis; Cofactor, Prosthetic Group, Electron Carrier, and Vitamin Biosynthesis

Contained in: superpathway of heme b biosynthesis from uroporphyrinogen-III